Type: protein
Organism: Homo sapiens

Targets:
- [this protein] stabilizes RUNX1 by binding. PMID 11179217
- [this protein] is a component of Core Binding Factor complex (complex). PMID 12495904

Regulator: CBFB
Identifier: Q13951
Protein name: Core-binding factor subunit beta